MNXR154900: BIOMASS iYS reduced

Reaction: 1gDNA2 [side 1] + 1gLIPIDSr [side 1] + 1gOtherSolutes r [side 1] + 1gPROTEIN2 [side 1] + 1gRNA2 [side 1] = 1gDNA2 [side 2] + 1gLIPIDSr [side 2] + 1gOtherSolutes r [side 2] + 1gPROTEIN2 [side 2] + 1gRNA2 [side 2]
Mass and charge balanced. Transport between compartments.
Compounds:
- 1gDNA2 (MNXM1091664; biggM:1gDNA2)
- 1gLIPIDSr (MNXM1091667; biggM:1gLIPIDSr)
- 1gOtherSolutes r (MNXM1091671; biggM:1gOtherSolutes_r)
- 1gPROTEIN2 (MNXM1091673; biggM:1gPROTEIN2)
- 1gRNA2 (MNXM1091675; biggM:1gRNA2)

The same reaction in each source database:
- BiGG BIOMASS_iYS_reduced (BIOMASS iYS reduced): 1gDNA2 [model boundary] + 1gPROTEIN2 [model boundary] + 1gRNA2 [model boundary] + 1gOtherSolutes_r [model boundary] + 1gLIPIDSr [model boundary] = 1gDNA2 [cytosol] + 1gPROTEIN2 [cytosol] + 1gRNA2 [cytosol] + 1gOtherSolutes_r [cytosol] + 1gLIPIDSr [cytosol]
